FAM60A: innate immunity interactions
Curated in InnateDB. Organism: Homo sapiens.

RNF2 interacts with FAM60A (physical association). anti bait coimmunoprecipitation, epithelial cell, prostate gland, PMID 24457600; affinity chromatography technology, PMID 24457600